iECH74115_1262: Tryptophan metabolism
Organism: Escherichia coli O157:H7 str. EC4115
1 reaction and 1 gene.

1. Tryptophan transaminase, EC 2.6.1.27
   2-Oxoglutarate + L-Tryptophan <=> L-Glutamate + Indolepyruvate C11H8NO3  (cytosol)
   Genes: tyrB
   Rhea 14095, 14094; KEGG R00684; MetaNetX MNXR104947